Reaction: H2O + 2-Hydroxy-6-oxo-6-(2-hydroxyphenoxy)-hexa-2,4-dienoate <-> 2-Hydroxymuconate + Catechol (SABIO-RK)